Trimetazidine
Rattus norvegicus, Comparative Toxicogenomics Database, MeSH D014292

Interactions in context:
- Trimetazidine promotes the reaction [Oxygen deficiency results in decreased expression of ACADM mRNA] (PMID 25937560)
- Trimetazidine promotes the reaction [Oxygen deficiency results in decreased expression of ACHE mRNA] (PMID 25937560)
- Trimetazidine inhibits the reaction [Thioacetamide results in increased expression of ACTA2 protein] (PMID 39716576)
- Trimetazidine inhibits the reaction [Thioacetamide results in increased expression of ALPL protein] (PMID 39716576)
- 2-(2-amino-3-methoxyphenyl)-4H-1-benzopyran-4-one inhibits the reaction [Trimetazidine inhibits the reaction [Paclitaxel results in increased expression of ATF3 protein]] (PMID 35662665)
- Trimetazidine inhibits the reaction [Paclitaxel results in increased expression of ATF3 protein] (PMID 35662665)
- Trimetazidine inhibits the reaction [Oxygen deficiency results in decreased expression of ATP2A2 mRNA] (PMID 25937560)
- Trimetazidine inhibits the reaction [Doxorubicin results in increased expression of BAX protein] (PMID 33704910)
- Trimetazidine inhibits the reaction [Oxygen deficiency results in increased expression of BAX mRNA] (PMID 25937560)
- Trimetazidine inhibits the reaction [Oxygen deficiency results in decreased expression of BCL2 mRNA] (PMID 25937560)
- 2-(2-amino-3-methoxyphenyl)-4H-1-benzopyran-4-one inhibits the reaction [Trimetazidine inhibits the reaction [Paclitaxel results in increased activity of CASP3 protein]] (PMID 35662665)
- Trimetazidine inhibits the reaction [Oxygen deficiency results in increased expression of CASP3 mRNA] (PMID 25937560)
- Trimetazidine inhibits the reaction [Paclitaxel results in increased activity of CASP3 protein] (PMID 35662665)
- Trimetazidine inhibits the reaction [Doxorubicin results in decreased expression of CAT protein] (PMID 33704910)
- Trimetazidine inhibits the reaction [Thioacetamide results in increased expression of GGT1 protein] (PMID 39716576)
- Trimetazidine inhibits the reaction [Thioacetamide results in increased expression of GOT1 protein] (PMID 39716576)
- Trimetazidine inhibits the reaction [Thioacetamide results in increased expression of GPT protein] (PMID 39716576)
- 2-(2-amino-3-methoxyphenyl)-4H-1-benzopyran-4-one inhibits the reaction [Trimetazidine inhibits the reaction [Paclitaxel results in decreased expression of GRN mRNA]] (PMID 35662665)
- Trimetazidine inhibits the reaction [Paclitaxel results in decreased expression of GRN mRNA] (PMID 35662665)
- Trimetazidine inhibits the reaction [Doxorubicin results in increased expression of IL1B protein] (PMID 33704910)
- 2-(2-amino-3-methoxyphenyl)-4H-1-benzopyran-4-one inhibits the reaction [Trimetazidine inhibits the reaction [Paclitaxel results in increased expression of IL20 protein]] (PMID 35662665)
- Trimetazidine inhibits the reaction [Paclitaxel results in increased expression of IL20 protein] (PMID 35662665)
- Trimetazidine inhibits the reaction [Thioacetamide results in increased expression of IL6 protein] (PMID 39716576)
- Trimetazidine inhibits the reaction [Thioacetamide results in increased expression of LDHA protein] (PMID 39716576)
- 2-(2-amino-3-methoxyphenyl)-4H-1-benzopyran-4-one inhibits the reaction [Trimetazidine inhibits the reaction [Paclitaxel results in decreased phosphorylation of MAPK1 protein]] (PMID 35662665)
- Trimetazidine inhibits the reaction [Paclitaxel results in decreased phosphorylation of MAPK1 protein] (PMID 35662665)
- 2-(2-amino-3-methoxyphenyl)-4H-1-benzopyran-4-one inhibits the reaction [Trimetazidine inhibits the reaction [Paclitaxel results in decreased phosphorylation of MAPK3 protein]] (PMID 35662665)
- Trimetazidine inhibits the reaction [Paclitaxel results in decreased phosphorylation of MAPK3 protein] (PMID 35662665)
- Trimetazidine inhibits the reaction [Thioacetamide results in increased expression of MKI67 protein] (PMID 39716576)
- 2-(2-amino-3-methoxyphenyl)-4H-1-benzopyran-4-one inhibits the reaction [Trimetazidine inhibits the reaction [Paclitaxel results in increased expression of MPO protein]] (PMID 35662665)
- Trimetazidine inhibits the reaction [Paclitaxel results in increased expression of MPO protein] (PMID 35662665)
- Trimetazidine inhibits the reaction [Oxygen deficiency results in increased expression of MYH7 mRNA] (PMID 25937560)
- 2-(2-amino-3-methoxyphenyl)-4H-1-benzopyran-4-one inhibits the reaction [Trimetazidine inhibits the reaction [Paclitaxel results in increased expression of NEFL protein]] (PMID 35662665)
- Trimetazidine inhibits the reaction [Paclitaxel results in increased expression of NEFL protein] (PMID 35662665)
- 2-(2-amino-3-methoxyphenyl)-4H-1-benzopyran-4-one inhibits the reaction [Trimetazidine inhibits the reaction [Paclitaxel results in decreased expression of NOTCH1 mRNA]] (PMID 35662665)
- Trimetazidine inhibits the reaction [Paclitaxel results in decreased expression of NOTCH1 mRNA] (PMID 35662665)
- Trimetazidine inhibits the reaction [Oxygen deficiency results in decreased expression of RYR2 mRNA] (PMID 25937560)
- Trimetazidine promotes the reaction [Oxygen deficiency results in increased expression of SLC18A3 mRNA] (PMID 25937560)
- Trimetazidine promotes the reaction [Oxygen deficiency results in increased expression of SLC2A1 mRNA] (PMID 25937560)
- Trimetazidine inhibits the reaction [Oxygen deficiency results in decreased expression of SLC8A1 mRNA] (PMID 25937560)
- 2-(2-amino-3-methoxyphenyl)-4H-1-benzopyran-4-one inhibits the reaction [Trimetazidine inhibits the reaction [Paclitaxel results in decreased expression of SLPI mRNA]] (PMID 35662665)
- Trimetazidine inhibits the reaction [Paclitaxel results in decreased expression of SLPI mRNA] (PMID 35662665)
- Trimetazidine inhibits the reaction [Doxorubicin results in increased expression of TNF protein] (PMID 33704910)
- Trimetazidine inhibits the reaction [Thioacetamide results in increased expression of TNF protein] (PMID 39716576)
- Trimetazidine inhibits the reaction [Doxorubicin results in increased expression of VEGFA protein] (PMID 33704910)
- Trimetazidine inhibits the reaction [Thioacetamide results in increased expression of VEGFB protein] (PMID 39716576)

Effects on cell and tissue processes:
- Trimetazidine inhibits the reaction [Oxygen deficiency results in decreased calcium ion export across plasma membrane], in Myocytes, Cardiac, Cells, Cultured (PMID 25937560)
- Trimetazidine inhibits the reaction [Doxorubicin results in increased creatine kinase activity], in Serum (PMID 33704910)
- 2-(2-amino-3-methoxyphenyl)-4H-1-benzopyran-4-one inhibits the reaction [Trimetazidine inhibits the reaction [[Paclitaxel results in increased detection of oxidative stress] which results in decreased abundance of Glutathione]], in Sciatic Nerve (PMID 35662665)
- 2-(2-amino-3-methoxyphenyl)-4H-1-benzopyran-4-one inhibits the reaction [Trimetazidine inhibits the reaction [[Paclitaxel results in increased detection of oxidative stress] which results in increased abundance of Malondialdehyde]], in Sciatic Nerve (PMID 35662665)
- Trimetazidine inhibits the reaction [[Paclitaxel results in increased detection of oxidative stress] which results in decreased abundance of Glutathione], in Sciatic Nerve (PMID 35662665)
- Trimetazidine inhibits the reaction [[Paclitaxel results in increased detection of oxidative stress] which results in increased abundance of Malondialdehyde], in Sciatic Nerve (PMID 35662665)
- Trimetazidine promotes the reaction [Oxygen deficiency results in increased glucose catabolic process], in Myocytes, Cardiac, Cells, Cultured (PMID 25937560)
- Trimetazidine inhibits the reaction [[Doxorubicin affects glutathione metabolic process] which results in decreased abundance of Glutathione], in Heart (PMID 33704910)
- 2-(2-amino-3-methoxyphenyl)-4H-1-benzopyran-4-one inhibits the reaction [Trimetazidine inhibits the reaction [Paclitaxel results in increased inflammatory response]], in Sciatic Nerve (PMID 35662665)
- Trimetazidine inhibits the reaction [Paclitaxel results in increased inflammatory response], in Sciatic Nerve (PMID 35662665)
- Trimetazidine inhibits the reaction [Doxorubicin results in increased lactate dehydrogenase activity], in Serum (PMID 33704910)
- Trimetazidine inhibits the reaction [Doxorubicin results in increased L-aspartate:2-oxoglutarate aminotransferase activity], in Serum (PMID 33704910)
- Trimetazidine inhibits the reaction [[Doxorubicin affects lipid catabolic process] which results in increased abundance of Malondialdehyde], in Heart (PMID 33704910)
- Trimetazidine promotes the reaction [Oxygen deficiency results in decreased lipid oxidation], in Myocytes, Cardiac, Cells, Cultured (PMID 25937560)
- Trimetazidine inhibits the reaction [Gentamicins results in increased negative regulation of glomerular filtration], in Kidney Glomerulus (PMID 20063365)
- Trimetazidine inhibits the reaction [[Gentamicins results in increased negative regulation of glomerular filtration] which results in increased abundance of Creatinine], in Blood (PMID 20063365)
- Trimetazidine inhibits the reaction [[Gentamicins results in increased negative regulation of glomerular filtration] which results in increased abundance of Urea], in Blood (PMID 20063365)
- Trimetazidine inhibits the reaction [Thioacetamide results in increased negative regulation of glutathione biosynthetic process], in Liver (PMID 39716576)
- Trimetazidine inhibits the reaction [Thioacetamide results in increased negative regulation of superoxide dismutase activity], in Liver (PMID 39716576)
- Trimetazidine inhibits the reaction [Oxygen deficiency results in decreased positive regulation of calcium ion import into sarcoplasmic reticulum], in Myocytes, Cardiac, Cells, Cultured (PMID 25937560)
- Trimetazidine inhibits the reaction [Oxygen deficiency results in increased positive regulation of cell death], in Myocytes, Cardiac, Cells, Cultured (PMID 25937560)
- Trimetazidine inhibits the reaction [Oxygen deficiency results in increased positive regulation of cell growth], in Myocytes, Cardiac, Cells, Cultured (PMID 25937560)
- Trimetazidine inhibits the reaction [Oxygen deficiency results in decreased positive regulation of DNA biosynthetic process], in Myocytes, Cardiac, Cells, Cultured (PMID 25937560)
- Trimetazidine inhibits the reaction [Thioacetamide results in increased positive regulation of inflammatory response], in Liver (PMID 39716576)
- Trimetazidine inhibits the reaction [Thioacetamide results in increased positive regulation of lipid catabolic process], in Liver (PMID 39716576)
- Trimetazidine inhibits the reaction [Thioacetamide results in increased positive regulation of necrotic cell death], in Liver (PMID 39716576)
- Trimetazidine inhibits the reaction [Thioacetamide results in increased positive regulation of nitric oxide biosynthetic process], in Liver (PMID 39716576)
- Trimetazidine inhibits the reaction [Oxygen deficiency results in decreased positive regulation of sequestering of calcium ion], in Myocytes, Cardiac, Cells, Cultured (PMID 25937560)
- Trimetazidine inhibits the reaction [Gentamicins results in decreased positive regulation of urine volume], in Urine (PMID 20063365)
- Trimetazidine inhibits the reaction [Oxygen deficiency results in increased regulation of cell growth by extracellular stimulus], in Myocytes, Cardiac, Cells, Cultured (PMID 25937560)
- Trimetazidine inhibits the reaction [Doxorubicin affects regulation of heart rate], in Heart (PMID 33704910)
- Trimetazidine inhibits the reaction [Oxygen deficiency inhibits the reaction [Caffeine results in increased release of sequestered calcium ion into cytosol by sarcoplasmic reticulum]], in Myocytes, Cardiac, Cells, Cultured (PMID 25937560)
- Trimetazidine inhibits the reaction [Oxygen deficiency results in decreased release of sequestered calcium ion into cytosol by sarcoplasmic reticulum], in Myocytes, Cardiac, Cells, Cultured (PMID 25937560)
- Trimetazidine results in decreased response to antibiotic, in Kidney (PMID 20063365)
- [Trimetazidine results in decreased response to antibiotic] which results in decreased susceptibility to Gentamicins, in Kidney (PMID 20063365)
- 2-(2-amino-3-methoxyphenyl)-4H-1-benzopyran-4-one inhibits the reaction [Trimetazidine inhibits the reaction [Paclitaxel results in increased response to cold]], in Foot (PMID 35662665)
- Trimetazidine inhibits the reaction [Paclitaxel results in increased response to cold], in Foot (PMID 35662665)
- 2-(2-amino-3-methoxyphenyl)-4H-1-benzopyran-4-one inhibits the reaction [Trimetazidine inhibits the reaction [Paclitaxel results in increased response to heat]], in Foot (PMID 35662665)
- Trimetazidine inhibits the reaction [Paclitaxel results in increased response to heat], in Foot (PMID 35662665)
- 2-(2-amino-3-methoxyphenyl)-4H-1-benzopyran-4-one inhibits the reaction [Trimetazidine inhibits the reaction [Paclitaxel results in increased response to mechanical stimulus]], in Foot (PMID 35662665)
- Trimetazidine inhibits the reaction [Paclitaxel results in increased response to mechanical stimulus], in Foot (PMID 35662665)
